# ibaG-grxD iron-sulfur cluster assembly complex
Organism: Escherichia coli K-12
Complex Portal accession: CPX-5899
Also called: ibaG-grxD Fe-S cluster assembly complex
Assembly: Heterodimer

Implicated in Fe-S cluster assembly and trafficking, transferring an intact Fe-S cluster to an apo acceptor protein. CGFS-type Grxs form [2Fe-2S]-bridged homodimers with the active site cysteines and two GSH molecules ligating the Fe-S cluster.

Properties: [2Fe-2S]-bridged heterocomplex with grxD providing two Cys ligands from the CGFS active site and glutathione, while bolA provides at least one His ligand

Gene Ontology: iron-sulfur cluster assembly complex (GO:1990229); iron-sulfur cluster assembly (GO:0016226); cell redox homeostasis (GO:0045454); cellular iron ion homeostasis (GO:0006879)

Components:
1. glutathione (CHEBI:16856), 1 copy
2. di-mu-sulfido-diiron(2+) (CHEBI:33737), 1 copy
3. ibaG (Acid stress protein IbaG, UniProt P0A9W6), 1 copy
4. grxD (Glutaredoxin 4, UniProt P0AC69), 1 copy

Evidence: physical interaction evidence used in manual assertion (ECO:0000353); intact:EBI-25645883
References: PMID 27951647